Regulator: TGFA
Type: protein
Organism: Homo sapiens
Identifier: P01135
Protein name: Protransforming growth factor alpha

Targets:
- TGFA up-regulates Angiogenesis (phenotype) (indirect). PMID 17326328
- TGFA up-regulates the activity of EGFR by binding. PMID 16585207
- TGFA stabilizes NKD2 by binding. PMID 18757723